Bombolitin I
KEGG compound C20080

[Properties]
Sequence: Ile Lys Ile Thr Thr Met Leu Ala Lys Leu Gly Lys Val Leu Ala His Val-NH2
Type: Peptide
Organism: Bombus pensylvanicus [UP:BOL1_BOMPE]

[Classification]
Natural toxins > Venoms > Bee venoms > Peptides

[Cross-references]
CAS: 95648-97-8
PubChem: 135626540
